3-hydroxyanthranilate 3,4-dioxygenase (BNA1, YJR025C, UniProt P47096); also called 3-hydroxyanthranilate oxygenase, 3-HAO, 3-hydroxyanthranilic acid dioxygenase, HAD, Biosynthesis of nicotinic acid protein 1

Organism: Saccharomyces cerevisiae S288C
EC: 1.13.11.6
Location: Cytoplasm. Nucleus
General function: Involved in 3-hydroxyanthranilate 3,4-dioxygenase activity
Specific function: Catalyzes the oxidative ring opening of 3- hydroxyanthranilate to 2-amino-3-carboxymuconate semialdehyde, which spontaneously cyclizes to quinolinate

Reactions:
3-Hydroxyanthranilic acid + oxygen => hydron + 2-Amino-3-carboxymuconic acid semialdehyde
3-Hydroxyanthranilic acid + oxygen => 2-amino-3-(3-oxoprop-1-enyl)but-2-enedioate + hydron

Pathways:
NAD metabolism (PW002421); Tryptophan metabolism (PW002442); Tryptophan metabolism (ec00380)

Metabolites:
3-Hydroxyanthranilic acid; 2-Amino-3-carboxymuconic acid semialdehyde; 3-Hydroxyanthranilate; 2-amino-3-(3-oxoprop-1-enyl)but-2-enedioate; hydron; oxygen

Gene Ontology:
Function: binding; ion binding; cation binding; metal ion binding; transition metal ion binding; iron ion binding; oxidoreductase activity; oxidoreductase activity, acting on single donors with incorporation of molecular oxygen; oxidoreductase activity, acting on single donors with incorporation of molecular oxygen, incorporation of two atoms of oxygen; 3-hydroxyanthranilate 3,4-dioxygenase activity; catalytic activity
Process: metabolic process; oxidation reduction

References:
PMID 8619316, PMID 8641269, PMID 17322287, PMID 9539135, PMID 14562095, PMID 14562106, PMID 15665377, PMID 17330950, PMID 18407956, PMID 16522801